Ortholog: small nucleolar RNA SNORD62
KEGG ortholog K14919
Symbol: SNORD62, U62

[Functional classification]
  KEGG Orthology (KO) > Brite Hierarchies > Protein families: genetic information processing > Ribosome biogenesis
  KEGG Orthology (KO) > Brite Hierarchies > RNA family > Non-coding RNAs
  Ribosome biogenesis > Related small nucleolar RNAs > Box C/D snoRNAs > SnoRNAs involved in processing reactions
  Non-coding RNAs > Small non-coding RNA > Small nucleolar RNA

[Genes in model organisms]
  Homo sapiens (human): 124902338, SNORD62A, SNORD62B
  Mus musculus (house mouse): Gm22192, Gm25632, Gm24920
  Rattus norvegicus (rat): Snord62a, Snord62b

[References]
  Chen S et al. SIRT7-dependent deacetylation of the U3-55k protein controls pre-rRNA processing. Nat Commun 7:10734 (2016) PMID:26867678
